ATS1, peroxygenase 1 (Arabidopsis thaliana)

Lipid-related gene in the LIPID MAPS Proteome Database (LMP010768). Gene ID 828781. UniProt O81270.

Synonyms: ARABIDOPSIS THALIANA PEROXYGENASE 1; ATPXG1; ATS1; CALEOSIN1; CLO1; F10M23.80; F10M23_80; seed gene 1
Alternate names: peroxygenase 1
EC Number: 1.11.2.3
Summary: Encodes caleosin, a 27-kDa protein found within seed lipid bodies. Gene is expressed preferentially in the embryo, has similarity to a rice ABA-responsive gene, EFA27. Catalyze hydroperoxide-dependent mono-oxygenation reactions. Require calcium for peroxygenase activity. Probably deeply buried in lipid droplets or microsomes.
Catalytic Activity: RH + ROOH = ROH + ROH. {ECO:0000269 PubMed:16956885}.
Cofactor: Name=Ca(2+); Xref=ChEBI:CHEBI:29108;
Cofactor: Name=heme b; Xref=ChEBI:CHEBI:60344; Note=Binds 1 heme b (iron(II)-protoporphyrin IX) group.;
Disruption Phenotype: No visible phenotype, but retarded growth during the first 48 hours after germination. {ECO:0000269 PubMed:16961733}.
Enzyme Regulation: Inhibited by beta-mercaptoethanol and the organophosphorothioate terbufos. {ECO:0000269 PubMed:16956885}.
Function: Calcium-binding peroxygenase involved in the degradation of storage lipid in oil bodies. May be involved in the interaction between oil bodies and vacuoles during seed germination and in the oxylipin signaling pathways and plant defense responses. Can catalyze sulfoxidation of thiobenzamide, hydroxylation of aniline, epoxidation of oleic acid or intramolecular oxygen transfer. {ECO:0000269 PubMed:16961733}.
Induction: Not induced by abscisic acid or osmotic stress. {ECO:0000269 PubMed:11197322}.
Ptm: Phosphorylated. Partially phosphorylated at Ser-225, but not phosphorylated at Ser-72, Tyr-145, Thr-166 or Ser-172. Phosphorylation is not required for catalytic activity. {ECO:0000269 PubMed:17582382}.
Similarity: Belongs to the caleosin family. {ECO:0000305}.
Similarity: Contains 1 EF-hand domain. {ECO:0000305}.
Subcellular Location: Microsome membrane {ECO:0000269 PubMed:11197322}. Lipid droplet {ECO:0000269 PubMed:11197322}.
Subunit: Homodimer. {ECO:0000269 PubMed:16956885, ECO:0000269 PubMed:17582382}.
Tissue Specificity: Expressed in seeds. Expression restricted to the developing embryo with enhanced expression in both the protoderm and vasculature. Detected in root tip cells throughout development. {ECO:0000269 PubMed:10380802, ECO:0000269 PubMed:11197322}.
KEGG pathways: Cutin, suberine and wax biosynthesis
GO function: calcium ion binding (IDA); heme oxygenase (decyclizing) activity (IDA); linoleic acid epoxygenase activity (IDA); monooxygenase activity (IDA); plant seed peroxidase activity (IEA)
GO process: defense response (TAS); embryo development ending in seed dormancy (TAS); lipid particle organization (IDA); oxylipin biosynthetic process (IDA)
GO component: endoplasmic reticulum (IEA); integral component of membrane (IDA); lipid particle (IEA)
Domains: Caleosin